Organism: Homo sapiens
Modification: dephosphorylation

Substrates and sites (the sources may list a subunit or partner of the modifying enzyme):
ABL1: Tyr226 [SIGNOR; PMID 28924170]
INSR: Tyr999 [SIGNOR; PMID 15611135]; Tyr1185 [SIGNOR; PMID 15611135]; Tyr1189 [SIGNOR; PMID 15611135]; Tyr1190 [SIGNOR; PMID 15611135]
NFKBIA: Tyr42 [DEPOD, SIGNOR; PMID 11106428, 9882613]
TRIP6: Tyr55 [DEPOD, SIGNOR; PMID 17591779]

Enzyme: PTPN13
Protein name: Tyrosine-protein phosphatase non-receptor type 13